EC 2.5.1.58: protein farnesyltransferase (BRENDA) (part 8 of 11)
Reaction: farnesyl diphosphate + protein-cysteine = S-farnesyl protein + diphosphate

Gupta, M.K.; Prabhakar, Y.S. QSAR study on tetrahydroquinoline analogues as plasmodium protein farnesyltransferase inhibitors: a comparison of rationales of malarial and mammalian enzyme inhibitory activities for selectivity (2008), Eur. J. Med. Chem., 43, 2751-2767.
Organisms: Plasmodium falciparum, Rattus norvegicus
Protein: Fntb (Q02293), Fnta (Q04631) [Rattus norvegicus]
Inhibitors (-): 2-methylpropyl 4-[[[6-cyano-1-[(1-methyl-1H-imidazol-5-yl)methyl]-1,2,3,4-tetrahydroquinolin-3-yl](pyridin-2-ylsulfonyl)amino]methyl]piperidine-1-carboxylate [Plasmodium falciparum, Rattus norvegicus]; 4-[[[6-cyano-1-[(1-methyl-1H-imidazol-5-yl)methyl]-1,2,3,4-tetrahydroquinolin-3-yl](pyridin-2-ylsulfonyl)amino]methyl]-N-ethylpiperidine-1-carboxamide [Plasmodium falciparum, Rattus norvegicus]; ethyl 4-[[[6-cyano-1-[(1-methyl-1H-imidazol-5-yl)methyl]-1,2,3,4-tetrahydroquinolin-3-yl](pyridin-2-ylsulfonyl)amino]methyl]piperidine-1-carboxylate [Plasmodium falciparum, Rattus norvegicus]; methyl 4-[[[6-cyano-1-[(1-methyl-1H-imidazol-5-yl)methyl]-1,2,3,4-tetrahydroquinolin-3-yl](pyridin-2-ylsulfonyl)amino]methyl]piperidine-1-carboxylate [Plasmodium falciparum, Rattus norvegicus]; N-(1-bromoethenyl)-N-[6-cyano-1-[(1-methyl-1H-imidazol-5-yl)methyl]-1,2,3,4-tetrahydroquinolin-3-yl]-1-methyl-1H-imidazole-4-sulfonamide [Plasmodium falciparum, Rattus norvegicus]; N-benzyl-N-[6-cyano-1-[(1-methyl-1H-imidazol-5-yl)methyl]-1,2,3,4-tetrahydroquinolin-3-yl]-1-methyl-1H-imidazole-4-sulfonamide [Plasmodium falciparum, Rattus norvegicus]; N-tert-butyl-N2-[6-cyano-1-[(1-methyl-1H-imidazol-5-yl)methyl]-1,2,3,4-tetrahydroquinolin-3-yl]-N2-(pyridin-2-ylsulfonyl)glycinamide [Plasmodium falciparum, Rattus norvegicus]; N-tert-butyl-N2-[6-cyano-1-[(1-methyl-1H-imidazol-5-yl)methyl]-1,2,3,4-tetrahydroquinolin-3-yl]-N2-(pyridin-3-ylsulfonyl)glycinamide [Plasmodium falciparum, Rattus norvegicus]; N-tert-butyl-N2-[6-cyano-1-[(1-methyl-1H-imidazol-5-yl)methyl]-1,2,3,4-tetrahydroquinolin-3-yl]-N2-(pyridin-4-ylsulfonyl)glycinamide [Plasmodium falciparum, Rattus norvegicus]; N-tert-butyl-N2-[6-cyano-1-[(1-methyl-1H-imidazol-5-yl)methyl]-1,2,3,4-tetrahydroquinolin-3-yl]-N2-[(1-methyl-1H-imidazol-2-yl)sulfonyl]glycinamide [Plasmodium falciparum, Rattus norvegicus]; N-tert-butyl-N2-[6-cyano-1-[(1-methyl-1H-imidazol-5-yl)methyl]-1,2,3,4-tetrahydroquinolin-3-yl]-N2-[(4-fluorophenyl)sulfonyl]glycinamide [Plasmodium falciparum, Rattus norvegicus]; N-[(1-acetylpiperidin-4-yl)methyl]-N-[6-cyano-1-[(1-methyl-1H-imidazol-5-yl)methyl]-1,2,3,4-tetrahydroquinolin-3-yl]pyridine-2-sulfonamide [Plasmodium falciparum, Rattus norvegicus]; N-[(1-bromonaphthalen-2-yl)methyl]-N-[6-cyano-1-[(1-methyl-1H-imidazol-5-yl)methyl]-1,2,3,4-tetrahydroquinolin-3-yl]-1-methyl-1H-imidazole-4-sulfonamide [Plasmodium falciparum, Rattus norvegicus]; N-[(1-bromonaphthalen-2-yl)methyl]-N-[6-cyano-1-[(1-methyl-1H-imidazol-5-yl)methyl]-1,2,3,4-tetrahydroquinolin-3-yl]pyridine-2-sulfonamide [Plasmodium falciparum, Rattus norvegicus]; N-[(1-butanoylpiperidin-4-yl)methyl]-N-[6-cyano-1-[(1-methyl-1H-imidazol-5-yl)methyl]-1,2,3,4-tetrahydroquinolin-3-yl]pyridine-2-sulfonamide [Plasmodium falciparum, Rattus norvegicus]; N-[(6-chloro-2,1,3-benzothiadiazol-5-yl)methyl]-N-[6-cyano-1-[(1-methyl-1H-imidazol-5-yl)methyl]-1,2,3,4-tetrahydroquinolin-3-yl]pyridine-2-sulfonamide [Plasmodium falciparum, Rattus norvegicus]; N-[1-(tert-butylamino)ethenyl]-N-[6-cyano-1-[(1-methyl-1H-imidazol-5-yl)methyl]-1,2,3,4-tetrahydroquinolin-3-yl]-1-methyl-1H-imidazole-4-sulfonamide [Plasmodium falciparum, Rattus norvegicus]; N-[6-cyano-1-[(1-methyl-1H-imidazol-5-yl)methyl]-1,2,3,4-tetrahydroquinolin-3-yl]-1-methyl-N-(1-methylethenyl)-1H-imidazole-4-sulfonamide [Plasmodium falciparum, Rattus norvegicus]; N-[6-cyano-1-[(1-methyl-1H-imidazol-5-yl)methyl]-1,2,3,4-tetrahydroquinolin-3-yl]-1-methyl-N-(2-methylbenzyl)-1H-imidazole-4-sulfonamide [Plasmodium falciparum, Rattus norvegicus]; N-[6-cyano-1-[(1-methyl-1H-imidazol-5-yl)methyl]-1,2,3,4-tetrahydroquinolin-3-yl]-1-methyl-N-(thiophen-3-ylmethyl)-1H-imidazole-4-sulfonamide [Plasmodium falciparum, Rattus norvegicus]; N-[6-cyano-1-[(1-methyl-1H-imidazol-5-yl)methyl]-1,2,3,4-tetrahydroquinolin-3-yl]-N-(pyridin-2-ylmethyl)pyridine-2-sulfonamide [Plasmodium falciparum, Rattus norvegicus]; N-[6-cyano-1-[(1-methyl-1H-imidazol-5-yl)methyl]-1,2,3,4-tetrahydroquinolin-3-yl]-N-[(5-methyl-3-phenylisoxazol-4-yl)methyl]pyridine-2-sulfonamide [Plasmodium falciparum, Rattus norvegicus]
Inhibitors (-): tert-butyl 4-[([6-cyano-1-[(1-methyl-1H-imidazol-5-yl)methyl]-1,2,3,4-tetrahydroquinolin-3-yl][(1-methyl-1H-imidazol-4-yl)sulfonyl]amino)methyl]piperidine-1-carboxylate [Plasmodium falciparum, Rattus norvegicus]; tert-butyl N-[6-cyano-1-[(1-methyl-1H-imidazol-5-yl)methyl]-1,2,3,4-tetrahydroquinolin-3-yl]-N-[(1-methyl-1H-imidazol-4-yl)sulfonyl]glycinate [Plasmodium falciparum, Rattus norvegicus]
Names used: Pf-PFT [Plasmodium falciparum]; PFT [Plasmodium falciparum, Rattus norvegicus]; protein farnesyltransferase [Plasmodium falciparum, Rattus norvegicus]; R-PFT [Rattus norvegicus]

Zhou, J.; Vos, C.C.; Gjyrezi, A.; Yoshida, M.; Khuri, F.R.; Tamanoi, F.; Giannakakou, P. The protein farnesyltransferase regulates HDAC6 activity in a microtubule-dependent manner (2009), J. Biol. Chem., 284, 9648-9655.
Organisms: Homo sapiens
Protein: FNTA (P49354)
Source tissue: A-549 cell; HEK-293 cell; MCF-7 cell
Variants: complex of HDAC6-microtubule directly bind to alpha subunit of FTase; FTalphaKD, stable knockdown of the alpha subunit of FTase
Subunits: heterodimer (alphabeta)
pH optimum: 7.4 (assay at)
Names used: FTase; protein farnesyltransferase

Coudray, L.; de Figueiredo, R.M.; Duez, S.; Cortial, S.; Dubois, J. Synthesis of imidazole-containing analogues of farnesyl pyrophosphate and evaluation of their biological activity on protein farnesyltransferase (2009), J. Enzyme Inhib. Med. Chem., 24, 972-985.
Organisms: Homo sapiens, Plasmodium falciparum, Saccharomyces cerevisiae
Substrates and products: (2E,6E)-farnesyl diphosphate + dansyl-GCVLS -> dansyl-G-(S-(2E,6E)-farnesyl)CVLS + diphosphate (assay at pH 7.5, 30°C) [Saccharomyces cerevisiae]; (2E,6E)-farnesyl diphosphate + [protein]-L-cysteine -> [protein]-S-((2E,6E)-farnesyl)-L-cysteine + diphosphate (assay at pH 7.5, 30°C) [Homo sapiens]
Inhibitors (-): (2E)-2-[(2E,6E)-3,7,11-trimethyldodeca-2,6,10-trien-1-ylidene]butanedioic acid [Homo sapiens, Saccharomyces cerevisiae]; (2E,4E,8E)-5,9,13-trimethyltetradeca-2,4,8,12-tetraenoic acid [Homo sapiens, Saccharomyces cerevisiae]; (2Z)-3-(1H-imidazol-2-yl)-5-methylhexa-2,4-dienoic acid (8% inhibition at 0.001 M) [Saccharomyces cerevisiae]; (2Z)-5-methyl-3-(1-methyl-1H-imidazol-2-yl)hexa-2,4-dienoic acid (8% inhibition at 0.001 M) [Saccharomyces cerevisiae]; (2Z,4E)-5,9-dimethyl-3-(1-methyl-1H-imidazol-2-yl)deca-2,4,8-trienoic acid [Homo sapiens]; (2Z,4E,8E)-5,9,13-trimethyl-3-(1-methyl-1H-imidazol-2-yl)tetradeca-2,4,8,12-tetraenoic acid [Homo sapiens, Saccharomyces cerevisiae]; (4E)-5,9-dimethyl-3-(1-methyl-1H-imidazol-2-yl)deca-4,8-dienoic acid [Homo sapiens]; (4E,8E)-5,9,13-trimethyl-3-(1-methyl-1H-imidazol-2-yl)tetradeca-4,8,12-trienoic acid [Homo sapiens, Saccharomyces cerevisiae]; (4E,8E)-5,9,13-trimethyltetradeca-4,8,12-trienoic acid [Homo sapiens, Saccharomyces cerevisiae]; 2-[(2E)-3,7-dimethyl-1-(1-methyl-1H-imidazol-2-yl)octa-2,6-dien-1-yl]butanedioic acid [Homo sapiens, Saccharomyces cerevisiae]; 2-[(2E,6E)-3,7,11-trimethyldodeca-2,6,10-trien-1-yl]butanedioic acid [Homo sapiens, Saccharomyces cerevisiae]; 3-(1H-imidazol-2-yl)-5-methylhex-4-enoic acid (21% inhibition at 0.001 M) [Saccharomyces cerevisiae]; 5-methyl-3-(1-methyl-1H-imidazol-2-yl)hex-4-enoic acid (25% inhibition at 0.001 M) [Saccharomyces cerevisiae]; chaetomellic acid A [Homo sapiens, Saccharomyces cerevisiae]; di-tert-butyl 2-[(2E,6E,10E)-1,3,7-trimethyl-1-(1-methyl-1H-imidazol-2-yl)dodeca-2,6,10-trien-1-yl]butanedioate [Homo sapiens, Saccharomyces cerevisiae]; di-tert-butyl 2-[(2E,6E,10E)-1,3,7-trimethyl-1-(1-methyl-1H-imidazol-2-yl)dodeca-2,6,10-trien-1-yl]butanedioate (50% growth inhibition at 0.03 mM) [Plasmodium falciparum]; tert-butyl (2Z,4E,8E)-5,9,13-trimethyl-3-(1-methyl-1H-imidazol-2-yl)tetradeca-2,4,8,12-tetraenoate [Homo sapiens, Saccharomyces cerevisiae]
IC50: 0.000175 mM for chaetomellic acid A (30°C, pH 7.5) [Homo sapiens]; 0.00034 mM for chaetomellic acid A (30°C, pH 7.5) [Saccharomyces cerevisiae]; 0.0025 mM for 2-[(2E,6E)-3,7,11-trimethyldodeca-2,6,10-trien-1-yl]butanedioic acid (30°C, pH 7.5) [Saccharomyces cerevisiae]; 0.0054 mM for 2-[(2E,6E)-3,7,11-trimethyldodeca-2,6,10-trien-1-yl]butanedioic acid (30°C, pH 7.5) [Homo sapiens]; 0.0065 mM for (2E)-2-[(2E,6E)-3,7,11-trimethyldodeca-2,6,10-trien-1-ylidene]butanedioic acid (30°C, pH 7.5) [Homo sapiens]; 0.012 mM for (2Z,4E,8E)-5,9,13-trimethyl-3-(1-methyl-1H-imidazol-2-yl)tetradeca-2,4,8,12-tetraenoic acid (30°C, pH 7.5) [Homo sapiens]; 0.016 mM for (2E)-2-[(2E,6E)-3,7,11-trimethyldodeca-2,6,10-trien-1-ylidene]butanedioic acid (30°C, pH 7.5) [Saccharomyces cerevisiae]; 0.028 mM for (2Z,4E,8E)-5,9,13-trimethyl-3-(1-methyl-1H-imidazol-2-yl)tetradeca-2,4,8,12-tetraenoic acid (30°C, pH 7.5) [Saccharomyces cerevisiae]; 0.04 mM for (2E,4E,8E)-5,9,13-trimethyltetradeca-2,4,8,12-tetraenoic acid (30°C, pH 7.5) [Saccharomyces cerevisiae]; 0.042 mM for (4E,8E)-5,9,13-trimethyltetradeca-4,8,12-trienoic acid (30°C, pH 7.5) [Saccharomyces cerevisiae]; 0.13 mM for (2E,4E,8E)-5,9,13-trimethyltetradeca-2,4,8,12-tetraenoic acid (30°C, pH 7.5) [Homo sapiens]; 0.13 mM for (2Z,4E,8E)-5,9,13-trimethyl-3-(1-methyl-1H-imidazol-2-yl)tetradeca-2,4,8,12-tetraenoic acid (30°C, pH 7.5) [Saccharomyces cerevisiae]; 0.17 mM for (4E,8E)-5,9,13-trimethyltetradeca-4,8,12-trienoic acid (30°C, pH 7.5) [Homo sapiens]; 0.175 mM for (2Z,4E,8E)-5,9,13-trimethyl-3-(1-methyl-1H-imidazol-2-yl)tetradeca-2,4,8,12-tetraenoic acid (30°C, pH 7.5) [Homo sapiens]; 0.3 mM for tert-butyl (2Z,4E,8E)-5,9,13-trimethyl-3-(1-methyl-1H-imidazol-2-yl)tetradeca-2,4,8,12-tetraenoate (30°C, pH 7.5) [Homo sapiens]; 0.5 mM for (4E,8E)-5,9,13-trimethyl-3-(1-methyl-1H-imidazol-2-yl)tetradeca-4,8,12-trienoic acid (30°C, pH 7.5) [Homo sapiens]; 0.59 mM for 2-[(2E)-3,7-dimethyl-1-(1-methyl-1H-imidazol-2-yl)octa-2,6-dien-1-yl]butanedioic acid (30°C, pH 7.5) [Homo sapiens]; 0.6 mM for tert-butyl (2Z,4E,8E)-5,9,13-trimethyl-3-(1-methyl-1H-imidazol-2-yl)tetradeca-2,4,8,12-tetraenoate (30°C, pH 7.5) [Saccharomyces cerevisiae]; 0.7 mM for (4E,8E)-5,9,13-trimethyl-3-(1-methyl-1H-imidazol-2-yl)tetradeca-4,8,12-trienoic acid (30°C, pH 7.5) [Saccharomyces cerevisiae]; 0.7 mM for di-tert-butyl 2-[(2E,6E,10E)-1,3,7-trimethyl-1-(1-methyl-1H-imidazol-2-yl)dodeca-2,6,10-trien-1-yl]butanedioate (30°C, pH 7.5) [Homo sapiens]; 0.85 mM for 2-[(2E)-3,7-dimethyl-1-(1-methyl-1H-imidazol-2-yl)octa-2,6-dien-1-yl]butanedioic acid (30°C, pH 7.5) [Saccharomyces cerevisiae]
pH optimum: 7.5 (assay at) [Homo sapiens, Saccharomyces cerevisiae]
Temperature optimum: 30 °C (assay at) [Homo sapiens, Saccharomyces cerevisiae]
Cloning: expression in Escherichia coli BL21 [Homo sapiens]
Names used: FTase [Homo sapiens, Saccharomyces cerevisiae, Plasmodium falciparum]; protein farnesyltransferase [Homo sapiens, Saccharomyces cerevisiae, Plasmodium falciparum]

Pinel, B.; Dubois, J.; Seraphin, D.; Richomme, P. Semisynthesis of alpha-methyl-gamma-lactones and in vitro evaluation of their activity on protein farnesyltransferase (2010), J. Enzyme Inhib. Med. Chem., 25, 172-179.
Organisms: Saccharomyces cerevisiae
Substrates and products: (2E,6E)-farnesyl diphosphate + dansyl-GCVLS -> dansyl-G-(S-(2E,6E)-farnesyl)CVLS + diphosphate (assay at pH 7.5, 30°C)
Inhibitors (-): (1aR,2S,3aS,6aR,7aR)-2,6-dimethyl-1a-[(1E)-3-oxobut-1-en-1-yl]octahydro-5H-oxireno[4,5]cyclohepta[1,2-b]furan-5-one; (1aR,2S,3aS,6aR,7aR)-2-methyl-6-methylidene-1a-[(1E)-3-oxobut-1-en-1-yl]octahydro-5H-oxireno[4,5]cyclohepta[1,2-b]furan-5-one; (1aS,2S,3aS,6aR,7aS)-2,6-dimethyl-1a-[(1E)-3-oxobut-1-en-1-yl]octahydro-5H-oxireno[4,5]cyclohepta[1,2-b]furan-5-one; (1aS,2S,3aS,6aR,7aS)-2-methyl-6-methylidene-1a-[(1E)-3-oxobut-1-en-1-yl]octahydro-5H-oxireno[4,5]cyclohepta[1,2-b]furan-5-one; (2E)-3-[(3aR,7S,8aS)-3,7-dimethyl-2-oxo-3,3a,4,7,8,8a-hexahydro-2H-cyclohepta[b]furan-6-yl]-1-methylprop-2-en-1-yl acetate; (3aR,7S,8aS)-3,7-dimethyl-6-[(1E)-3-oxobut-1-en-1-yl]-3,3a,4,7,8,8a-hexahydro-2H-cyclohepta[b]furan-2-one; (3aR,7S,8aS)-6-[(1E)-3-hydroxybut-1-en-1-yl]-3,7-dimethyl-3,3a,4,7,8,8a-hexahydro-2H-cyclohepta[b]furan-2-one; (3aR,7S,8aS)-7-methyl-3-methylidene-6-[(1E)-3-oxobut-1-en-1-yl]-3,3a,4,7,8,8a-hexahydro-2H-cyclohepta[b]furan-2-one; (3aR,8S,9aS)-6-acetyl-3,8-dimethyl-3,3a,4,8,9,9a-hexahydro-2H-cyclohepta[1,2-b:4,5-b']difuran-2-one; (3R,3aR,7S,8aS)-3,7-dimethyl-6-(3-oxobutyl)-3,3a,4,7,8,8a-hexahydro-2H-cyclohepta[b]furan-2-one; (3R,3aR,7S,8aS)-6-(3-hydroxybutyl)-3,7-dimethyl-3,3a,4,7,8,8a-hexahydro-2H-cyclohepta[b]furan-2-one; 1-[(3aR,7S,8aS)-3,7-dimethyl-2-oxo-3,3a,4,7,8,8a-hexahydro-2H-cyclohepta[b]furan-6-yl]-3-(1-hydroxyethoxy)butyl acetate; 1-[(3aR,7S,8aS)-3,7-dimethyl-2-oxo-3,3a,4,7,8,8a-hexahydro-2H-cyclohepta[b]furan-6-yl]butane-1,3-diyl diacetate; 1-[(3aR,7S,8aS)-7-methyl-3-methylidene-2-oxo-3,3a,4,7,8,8a-hexahydro-2H-cyclohepta[b]furan-6-yl]-3-oxobutyl acetate; 1-[(3aR,7S,8aS)-7-methyl-3-methylidene-2-oxo-3,3a,4,7,8,8a-hexahydro-2H-cyclohepta[b]furan-6-yl]butane-1,3-diyl diacetate; 3-hydroxy-1-[(3aR,7S,8aS)-7-methyl-3-methylidene-2-oxo-3,3a,4,7,8,8a-hexahydro-2H-cyclohepta[b]furan-6-yl]butyl acetate
IC50: 0.04 mM for 1-[(3aR,7S,8aS)-3,7-dimethyl-2-oxo-3,3a,4,7,8,8a-hexahydro-2H-cyclohepta[b]furan-6-yl]butane-1,3-diyl diacetate (30°C, pH 7.5); 0.04 mM for 1-[(3aR,7S,8aS)-7-methyl-3-methylidene-2-oxo-3,3a,4,7,8,8a-hexahydro-2H-cyclohepta[b]furan-6-yl]butane-1,3-diyl diacetate (30°C, pH 7.5); 0.066 mM for (1aS,2S,3aS,6aR,7aS)-2,6-dimethyl-1a-[(1E)-3-oxobut-1-en-1-yl]octahydro-5H-oxireno[4,5]cyclohepta[1,2-b]furan-5-one (30°C, pH 7.5); 0.09 mM for (1aR,2S,3aS,6aR,7aR)-2,6-dimethyl-1a-[(1E)-3-oxobut-1-en-1-yl]octahydro-5H-oxireno[4,5]cyclohepta[1,2-b]furan-5-one (30°C, pH 7.5); 0.1 mM for (1aR,2S,3aS,6aR,7aR)-2-methyl-6-methylidene-1a-[(1E)-3-oxobut-1-en-1-yl]octahydro-5H-oxireno[4,5]cyclohepta[1,2-b]furan-5-one (30°C, pH 7.5); 0.1 mM for (3aR,7S,8aS)-7-methyl-3-methylidene-6-[(1E)-3-oxobut-1-en-1-yl]-3,3a,4,7,8,8a-hexahydro-2H-cyclohepta[b]furan-2-one (30°C, pH 7.5); 0.15 mM for 1-[(3aR,7S,8aS)-7-methyl-3-methylidene-2-oxo-3,3a,4,7,8,8a-hexahydro-2H-cyclohepta[b]furan-6-yl]-3-oxobutyl acetate (30°C, pH 7.5); 0.21 mM for (3aR,7S,8aS)-3,7-dimethyl-6-[(1E)-3-oxobut-1-en-1-yl]-3,3a,4,7,8,8a-hexahydro-2H-cyclohepta[b]furan-2-one (30°C, pH 7.5); 0.24 mM for (3R,3aR,7S,8aS)-3,7-dimethyl-6-(3-oxobutyl)-3,3a,4,7,8,8a-hexahydro-2H-cyclohepta[b]furan-2-one (30°C, pH 7.5); 0.5 mM for (1aS,2S,3aS,6aR,7aS)-2-methyl-6-methylidene-1a-[(1E)-3-oxobut-1-en-1-yl]octahydro-5H-oxireno[4,5]cyclohepta[1,2-b]furan-5-one (30°C, pH 7.5); 0.633 mM for 1-[(3aR,7S,8aS)-3,7-dimethyl-2-oxo-3,3a,4,7,8,8a-hexahydro-2H-cyclohepta[b]furan-6-yl]-3-(1-hydroxyethoxy)butyl acetate (30°C, pH 7.5); 0.9 mM for (2E)-3-[(3aR,7S,8aS)-3,7-dimethyl-2-oxo-3,3a,4,7,8,8a-hexahydro-2H-cyclohepta[b]furan-6-yl]-1-methylprop-2-en-1-yl acetate (30°C, pH 7.5); 1 mM for (3aR,7S,8aS)-6-[(1E)-3-hydroxybut-1-en-1-yl]-3,7-dimethyl-3,3a,4,7,8,8a-hexahydro-2H-cyclohepta[b]furan-2-one (value above, 30°C, pH 7.5); 1 mM for (3R,3aR,7S,8aS)-6-(3-hydroxybutyl)-3,7-dimethyl-3,3a,4,7,8,8a-hexahydro-2H-cyclohepta[b]furan-2-one (value above, 30°C, pH 7.5); 1 mM for 3-hydroxy-1-[(3aR,7S,8aS)-7-methyl-3-methylidene-2-oxo-3,3a,4,7,8,8a-hexahydro-2H-cyclohepta[b]furan-6-yl]butyl acetate (value above, 30°C, pH 7.5); 1 mM for (3aR,8S,9aS)-6-acetyl-3,8-dimethyl-3,3a,4,8,9,9a-hexahydro-2H-cyclohepta[1,2-b:4,5-b']difuran-2-one (value above, 330°C, pH 7.5)
pH optimum: 7.5 (assay at)
Temperature optimum: 30 °C (assay at)
Names used: PFTase; protein farnesyltransferase

Yang, S.H.; Chang, S.Y.; Andres, D.A.; Spielmann, H.P.; Young, S.G.; Fong, L.G. Assessing the efficacy of protein farnesyltransferase inhibitors in mouse models of progeria (2010), J. Lipid Res., 51, 400-405.
Organisms: Mus musculus
Inhibitors (-): ABT-100
Application: medicine (possible target of therapy of Hutchinson-Gilford progeria syndrome by inhibiting protein farnesylation)
Names used: farnesyltransferase

Lethu, S.; Ginisty, M.; Bosc, D.; Dubois, J. Discovery of a new class of protein farnesyltransferase inhibitors in the arylthiophene series (2009), J. Med. Chem., 52, 6205-6208.
Organisms: Saccharomyces cerevisiae
Inhibitors (-): 3-(4-chlorophenyl)-4-cyano-1-methyl-5-[(1-methylethyl)sulfanyl]-1H-pyrrole-2-carboxylic acid; 3-(4-chlorophenyl)-4-cyano-5-(cyclohexylsulfanyl)thiophene-2-carboxylic acid; 3-(4-chlorophenyl)-4-cyano-5-(ethylsulfanyl)thiophene-2-carboxylic acid; 3-(4-chlorophenyl)-4-cyano-5-(methylsulfanyl)thiophene-2-carboxylic acid; 3-(4-chlorophenyl)-4-cyano-5-(morpholin-4-ylsulfanyl)thiophene-2-carboxylic acid; 3-(4-chlorophenyl)-4-cyano-5-[(1-methylethyl)sulfanyl]furan-2-carboxylic acid; 3-(4-chlorophenyl)-4-cyano-5-[(1-methylethyl)sulfanyl]thiophene-2-carboxamide; 3-(4-chlorophenyl)-4-cyano-5-[(1-methylethyl)sulfanyl]thiophene-2-carboxylic acid; 3-(4-chlorophenyl)-4-cyano-5-[(1-methylpropyl)sulfanyl]thiophene-2-carboxylic acid; 3-(4-chlorophenyl)-4-cyano-5-[(2-methylpropyl)sulfanyl]thiophene-2-carboxylic acid; 3-(4-chlorophenyl)-4-cyano-N-cyclopropyl-5-[(1-methylethyl)sulfanyl]thiophene-2-carboxamide; 4-(4-chlorophenyl)-2-[(1-methylethyl)sulfanyl]-1,3-thiazole-5-carboxylic acid; 4-(4-chlorophenyl)-5-(hydroxyacetyl)-2-[(1-methylethyl)sulfanyl]thiophene-3-carbonitrile; 4-(4-chlorophenyl)-5-(methoxyacetyl)-2-[(1-methylethyl)sulfanyl]thiophene-3-carbonitrile; 5-(butylsulfanyl)-3-(4-chlorophenyl)-4-cyanothiophene-2-carboxylic acid; 5-acetyl-4-(4-chlorophenyl)-2-[(1-methylethyl)sulfanyl]thiophene-3-carbonitrile; ethyl 3-(4-chlorophenyl)-4-cyano-5-[(1-methylethyl)sulfanyl]thiophene-2-carboxylate; [3-(4-chlorophenyl)-4-cyano-5-[(1-methylethyl)sulfanyl]thiophen-2-yl]methyl acetate
IC50: 0.0000075 mM for 4-(4-chlorophenyl)-5-(hydroxyacetyl)-2-[(1-methylethyl)sulfanyl]thiophene-3-carbonitrile (30°C, pH 7.5); 0.00011 mM for 3-(4-chlorophenyl)-4-cyano-5-[(1-methylethyl)sulfanyl]thiophene-2-carboxylic acid (30°C, pH 7.5); 0.000325 mM for 3-(4-chlorophenyl)-4-cyano-5-(ethylsulfanyl)thiophene-2-carboxylic acid (30°C, pH 7.5); 0.000345 mM for 3-(4-chlorophenyl)-4-cyano-5-[(1-methylpropyl)sulfanyl]thiophene-2-carboxylic acid (30°C, pH 7.5); 0.00061 mM for 3-(4-chlorophenyl)-4-cyano-5-(methylsulfanyl)thiophene-2-carboxylic acid (30°C, pH 7.5); 0.00079 mM for 5-acetyl-4-(4-chlorophenyl)-2-[(1-methylethyl)sulfanyl]thiophene-3-carbonitrile (30°C, pH 7.5); 0.00089 mM for 3-(4-chlorophenyl)-4-cyano-5-[(2-methylpropyl)sulfanyl]thiophene-2-carboxylic acid (30°C, pH 7.5); 0.0011 mM for 3-(4-chlorophenyl)-4-cyano-5-[(1-methylethyl)sulfanyl]thiophene-2-carboxamide (30°C, pH 7.5); 0.00124 mM for 5-(butylsulfanyl)-3-(4-chlorophenyl)-4-cyanothiophene-2-carboxylic acid (30°C, pH 7.5); 0.00145 mM for 3-(4-chlorophenyl)-4-cyano-5-(cyclohexylsulfanyl)thiophene-2-carboxylic acid (30°C, pH 7.5); 0.002 mM for 3-(4-chlorophenyl)-4-cyano-5-[(1-methylethyl)sulfanyl]furan-2-carboxylic acid (30°C, pH 7.5); 0.0038 mM for ethyl 3-(4-chlorophenyl)-4-cyano-5-[(1-methylethyl)sulfanyl]thiophene-2-carboxylate (30°C, pH 7.5); 0.0057 mM for 4-(4-chlorophenyl)-5-(methoxyacetyl)-2-[(1-methylethyl)sulfanyl]thiophene-3-carbonitrile (30°C, pH 7.5); 0.022 mM for 3-(4-chlorophenyl)-4-cyano-N-cyclopropyl-5-[(1-methylethyl)sulfanyl]thiophene-2-carboxamide (30°C, pH 7.5); 0.028 mM for 3-(4-chlorophenyl)-4-cyano-5-(morpholin-4-ylsulfanyl)thiophene-2-carboxylic acid (30°C, pH 7.5); 0.045 mM for [3-(4-chlorophenyl)-4-cyano-5-[(1-methylethyl)sulfanyl]thiophen-2-yl]methyl acetate (30°C, pH 7.5); 0.047 mM for 3-(4-chlorophenyl)-4-cyano-1-methyl-5-[(1-methylethyl)sulfanyl]-1H-pyrrole-2-carboxylic acid (30°C, pH 7.5); 0.051 mM for 4-(4-chlorophenyl)-2-[(1-methylethyl)sulfanyl]-1,3-thiazole-5-carboxylic acid (30°C, pH 7.5)
Subunits: heterodimer
Names used: FTase; protein farnesyltransferase

DeGraw, A.J.; Keiser, M.J.; Ochocki, J.D.; Shoichet, B.K.; Distefano, M.D. Prediction and evaluation of protein farnesyltransferase inhibition by commercial drugs (2010), J. Med. Chem., 53, 2464-2471.
Organisms: Rattus norvegicus
Substrates and products: farnesyl diphosphate + N-dansyl-GCVLS -> ? (assay at pH 7.5, 30°C)
Inhibitors (-): desloratadine; econazole; loratadine; miconazole; rupatadine; ubenimex
IC50: 0.0133 mM for loratadine; 0.0189 mM for miconazole; 0.0233 mM for econazole; 0.076 mM for rupatadine; 0.1 mM for desloratadine (value above); 0.2 mM for ubenimex (value above)
pH optimum: 7.5 (assay at)
Temperature optimum: 30 °C (assay at)
Application: medicine (inhibition of protein farnesyltransferase with influence for oncogenesis, potential target for treatment of cancer)
Names used: PFTase; protein farnesyltransferase

Hougland, J.L.; Hicks, K.A.; Hartman, H.L.; Kelly, R.A.; Watt, T.J.; Fierke, C.A. Identification of novel peptide substrates for protein farnesyltransferase reveals two substrate classes with distinct sequence selectivities (2010), J. Mol. Biol., 395, 176-190.
Organisms: Rattus norvegicus
Substrates and products: CALQ + (2E,6E)-farnesyl diphosphate -> S-(2E,6E)-farnesyl-CALQ + diphosphate (assay at pH 7.8, 25°C); CALV + (2E,6E)-farnesyl diphosphate -> S-(2E,6E)-farnesyl-CALV + diphosphate (assay at pH 7.8, 25°C); CAVQ + (2E,6E)-farnesyl diphosphate -> S-(2E,6E)-farnesyl-CAVQ + diphosphate (assay at pH 7.8, 25°C); CCIF + (2E,6E)-farnesyl diphosphate -> S-(2E,6E)-farnesyl-CCIF + diphosphate (assay at pH 7.8, 25°C); CCIL + (2E,6E)-farnesyl diphosphate -> S-(2E,6E)-farnesyl-CCIL + diphosphate (assay at pH 7.8, 25°C); CDVK + (2E,6E)-farnesyl diphosphate -> S-(2E,6E)-farnesyl-CDVK + diphosphate (assay at pH 7.8, 25°C); CEIQ + (2E,6E)-farnesyl diphosphate -> S-(2E,6E)-farnesyl-CEIQ + diphosphate (assay at pH 7.8, 25°C); CFLS + (2E,6E)-farnesyl diphosphate -> S-(2E,6E)-farnesyl-CFLS + diphosphate (assay at pH 7.8, 25°C); CFPS + (2E,6E)-farnesyl diphosphate -> S-(2E,6E)-farnesyl-CFPS + diphosphate (assay at pH 7.8, 25°C); CFTN + (2E,6E)-farnesyl diphosphate -> S-(2E,6E)-farnesyl-CFTN + diphosphate (assay at pH 7.8, 25°C); CFVN + (2E,6E)-farnesyl diphosphate -> S-(2E,6E)-farnesyl-CFVN + diphosphate (assay at pH 7.8, 25°C); CGIA + (2E,6E)-farnesyl diphosphate -> S-(2E,6E)-farnesyl-CGIA + diphosphate (assay at pH 7.8, 25°C); CGIM + (2E,6E)-farnesyl diphosphate -> S-(2E,6E)-farnesyl-CGIM + diphosphate (assay at pH 7.8, 25°C); CGLF + (2E,6E)-farnesyl diphosphate -> S-(2E,6E)-farnesyl-CGLF + diphosphate (assay at pH 7.8, 25°C); CGLY + (2E,6E)-farnesyl diphosphate -> S-(2E,6E)-farnesyl-CGLY + diphosphate (assay at pH 7.8, 25°C); CGVV + (2E,6E)-farnesyl diphosphate -> S-(2E,6E)-farnesyl-CGVV + diphosphate (assay at pH 7.8, 25°C); CHIM + (2E,6E)-farnesyl diphosphate -> S-(2E,6E)-farnesyl-CHIM + diphosphate (assay at pH 7.8, 25°C); CHIQ + (2E,6E)-farnesyl diphosphate -> S-(2E,6E)-farnesyl-CHIQ + diphosphate (assay at pH 7.8, 25°C); CHLM + (2E,6E)-farnesyl diphosphate -> S-(2E,6E)-farnesyl-CHLM + diphosphate (assay at pH 7.8, 25°C); CHLS + (2E,6E)-farnesyl diphosphate -> S-(2E,6E)-farnesyl-CHLS + diphosphate (assay at pH 7.8, 25°C); CHVM + (2E,6E)-farnesyl diphosphate -> S-(2E,6E)-farnesyl-CHVM + diphosphate (assay at pH 7.8, 25°C); CHVQ + (2E,6E)-farnesyl diphosphate -> S-(2E,6E)-farnesyl-CHVQ + diphosphate (assay at pH 7.8, 25°C); CIVA + (2E,6E)-farnesyl diphosphate -> S-(2E,6E)-farnesyl-CIVA + diphosphate (assay at pH 7.8, 25°C); CKIF + (2E,6E)-farnesyl diphosphate -> S-(2E,6E)-farnesyl-CKIF + diphosphate (assay at pH 7.8, 25°C); CKIS + (2E,6E)-farnesyl diphosphate -> S-(2E,6E)-farnesyl-CKIS + diphosphate (assay at pH 7.8, 25°C); CKIV + (2E,6E)-farnesyl diphosphate -> S-(2E,6E)-farnesyl-CKIV + diphosphate (assay at pH 7.8, 25°C); CLIT + (2E,6E)-farnesyl diphosphate -> S-(2E,6E)-farnesyl-CLIT + diphosphate (assay at pH 7.8, 25°C); CLLM + (2E,6E)-farnesyl diphosphate -> S-(2E,6E)-farnesyl-CLLM + diphosphate (assay at pH 7.8, 25°C); CLLV + (2E,6E)-farnesyl diphosphate -> S-(2E,6E)-farnesyl-CLLV + diphosphate (assay at pH 7.8, 25°C); CLML + (2E,6E)-farnesyl diphosphate -> S-(2E,6E)-farnesyl-CLML + diphosphate (assay at pH 7.8, 25°C); CLTS + (2E,6E)-farnesyl diphosphate -> S-(2E,6E)-farnesyl-CLTS + diphosphate (assay at pH 7.8, 25°C); CLVM + (2E,6E)-farnesyl diphosphate -> S-(2E,6E)-farnesyl-CLVM + diphosphate (assay at pH 7.8, 25°C); CNIM + (2E,6E)-farnesyl diphosphate -> S-(2E,6E)-farnesyl-CNIM + diphosphate (assay at pH 7.8, 25°C); CNLF + (2E,6E)-farnesyl diphosphate -> S-(2E,6E)-farnesyl-CNLF + diphosphate (assay at pH 7.8, 25°C); CNLK + (2E,6E)-farnesyl diphosphate -> S-(2E,6E)-farnesyl-CNLK + diphosphate (assay at pH 7.8, 25°C); CNLM + (2E,6E)-farnesyl diphosphate -> S-(2E,6E)-farnesyl-CNLM + diphosphate (assay at pH 7.8, 25°C); CNLQ + (2E,6E)-farnesyl diphosphate -> S-(2E,6E)-farnesyl-CNLQ + diphosphate (assay at pH 7.8, 25°C); CQTA + (2E,6E)-farnesyl diphosphate -> S-(2E,6E)-farnesyl-CQTA + diphosphate (assay at pH 7.8, 25°C); CRIS + (2E,6E)-farnesyl diphosphate -> S-(2E,6E)-farnesyl-CRIS + diphosphate (assay at pH 7.8, 25°C)
Substrates and products: CSFM + (2E,6E)-farnesyl diphosphate -> S-(2E,6E)-farnesyl-CSFM + diphosphate (assay at pH 7.8, 25°C); CSIM + (2E,6E)-farnesyl diphosphate -> S-(2E,6E)-farnesyl-CSIM + diphosphate (assay at pH 7.8, 25°C); CSIS + (2E,6E)-farnesyl diphosphate -> S-(2E,6E)-farnesyl-CSIS + diphosphate (assay at pH 7.8, 25°C); CSLA + (2E,6E)-farnesyl diphosphate -> S-(2E,6E)-farnesyl-CSLA + diphosphate (assay at pH 7.8, 25°C); CSLC + (2E,6E)-farnesyl diphosphate -> S-(2E,6E)-farnesyl-CSLC + diphosphate (assay at pH 7.8, 25°C); CSLG + (2E,6E)-farnesyl diphosphate -> S-(2E,6E)-farnesyl-CSLG + diphosphate (assay at pH 7.8, 25°C); CSLH + (2E,6E)-farnesyl diphosphate -> S-(2E,6E)-farnesyl-CSLH + diphosphate (assay at pH 7.8, 25°C); CSLM + (2E,6E)-farnesyl diphosphate -> S-(2E,6E)-farnesyl-CSLM + diphosphate (assay at pH 7.8, 25°C); CSVQ + (2E,6E)-farnesyl diphosphate -> S-(2E,6E)-farnesyl-CSVQ + diphosphate (assay at pH 7.8, 25°C); CSVS + (2E,6E)-farnesyl diphosphate -> S-(2E,6E)-farnesyl-CSVS + diphosphate (assay at pH 7.8, 25°C); CTII + (2E,6E)-farnesyl diphosphate -> S-(2E,6E)-farnesyl-CTII + diphosphate (assay at pH 7.8, 25°C); CTIV + (2E,6E)-farnesyl diphosphate -> S-(2E,6E)-farnesyl-CTIV + diphosphate (assay at pH 7.8, 25°C); CTKF + (2E,6E)-farnesyl diphosphate -> S-(2E,6E)-farnesyl-CTKF + diphosphate (assay at pH 7.8, 25°C); CTLA + (2E,6E)-farnesyl diphosphate -> S-(2E,6E)-farnesyl-CTLA + diphosphate (assay at pH 7.8, 25°C); CTLM + (2E,6E)-farnesyl diphosphate -> S-(2E,6E)-farnesyl-CTLM + diphosphate (assay at pH 7.8, 25°C); CTLQ + (2E,6E)-farnesyl diphosphate -> S-(2E,6E)-farnesyl-CTLQ + diphosphate (assay at pH 7.8, 25°C); CTMS + (2E,6E)-farnesyl diphosphate -> S-(2E,6E)-farnesyl-CTMS + diphosphate (assay at pH 7.8, 25°C); CTTQ + (2E,6E)-farnesyl diphosphate -> S-(2E,6E)-farnesyl-CTTQ + diphosphate (assay at pH 7.8, 25°C); CTVF + (2E,6E)-farnesyl diphosphate -> S-(2E,6E)-farnesyl-CTVF + diphosphate (assay at pH 7.8, 25°C); CTVS + (2E,6E)-farnesyl diphosphate -> S-(2E,6E)-farnesyl-CTVS + diphosphate (assay at pH 7.8, 25°C); CTVV + (2E,6E)-farnesyl diphosphate -> S-(2E,6E)-farnesyl-CTVV + diphosphate (assay at pH 7.8, 25°C); CVHF + (2E,6E)-farnesyl diphosphate -> S-(2E,6E)-farnesyl-CVHF + diphosphate (assay at pH 7.8, 25°C); CVLA + (2E,6E)-farnesyl diphosphate -> S-(2E,6E)-farnesyl-CVLA + diphosphate (assay at pH 7.8, 25°C); CVLH + (2E,6E)-farnesyl diphosphate -> S-(2E,6E)-farnesyl-CVLH + diphosphate (assay at pH 7.8, 25°C); CVLQ + (2E,6E)-farnesyl diphosphate -> S-(2E,6E)-farnesyl-CVLQ + diphosphate (assay at pH 7.8, 25°C); CVQM + (2E,6E)-farnesyl diphosphate -> S-(2E,6E)-farnesyl-CVQM + diphosphate (assay at pH 7.8, 25°C); CVVT + (2E,6E)-farnesyl diphosphate -> S-(2E,6E)-farnesyl-CVVT + diphosphate (assay at pH 7.8, 25°C); CYIS + (2E,6E)-farnesyl diphosphate -> S-(2E,6E)-farnesyl-CYIS + diphosphate (assay at pH 7.8, 25°C); CYLA + (2E,6E)-farnesyl diphosphate -> S-(2E,6E)-farnesyl-CYLA + diphosphate (assay at pH 7.8, 25°C); CYPD + (2E,6E)-farnesyl diphosphate -> S-(2E,6E)-farnesyl-CYPD + diphosphate (assay at pH 7.8, 25°C); CYVM + (2E,6E)-farnesyl diphosphate -> S-(2E,6E)-farnesyl-CYVM + diphosphate (assay at pH 7.8, 25°C); farnesyl diphosphate + [protein]-L-cysteine -> [protein]-S-((2E,6E)-farnesyl)-L-cysteine + diphosphate (assay at pH 7.8, 25°C)
kcat/KM: 0.09 mM-1 s-1 for CGVV (assay at pH 7.8, 25°C); 0.092 mM-1 s-1 for CTII (assay at pH 7.8, 25°C); 0.1 mM-1 s-1 for CALV (assay at pH 7.8, 25°C); 0.1 mM-1 s-1 for CLLV (assay at pH 7.8, 25°C); 0.15 mM-1 s-1 for CLML (assay at pH 7.8, 25°C); 0.15 mM-1 s-1 for CVLH (assay at pH 7.8, 25°C); 0.16 mM-1 s-1 for CGIA (assay at pH 7.8, 25°C); 0.17 mM-1 s-1 for CKIF (assay at pH 7.8, 25°C); 0.17 mM-1 s-1 for CNLF (assay at pH 7.8, 25°C); 0.21 mM-1 s-1 for CSLH (assay at pH 7.8, 25°C); 0.22 mM-1 s-1 for CLTS (assay at pH 7.8, 25°C); 0.24 mM-1 s-1 for CSLC (assay at pH 7.8, 25°C); 0.24 mM-1 s-1 for CSLG (assay at pH 7.8, 25°C); 0.27 mM-1 s-1 for CVQM (assay at pH 7.8, 25°C); 0.27 mM-1 s-1 for CVVT (assay at pH 7.8, 25°C); 0.32 mM-1 s-1 for CCIL (assay at pH 7.8, 25°C); 0.36 mM-1 s-1 for CTLA (assay at pH 7.8, 25°C); 0.39 mM-1 s-1 for CSFM (assay at pH 7.8, 25°C); 0.44 mM-1 s-1 for CIVA (assay at pH 7.8, 25°C); 0.45 mM-1 s-1 for CGLF (assay at pH 7.8, 25°C); 0.46 mM-1 s-1 for CHLS (assay at pH 7.8, 25°C); 0.46 mM-1 s-1 for CVHF (assay at pH 7.8, 25°C); 0.5 mM-1 s-1 for CVLA (assay at pH 7.8, 25°C); 0.53 mM-1 s-1 for CQTA (assay at pH 7.8, 25°C); 0.53 mM-1 s-1 for CTMS (assay at pH 7.8, 25°C); 0.6 mM-1 s-1 for CFLS (assay at pH 7.8, 25°C); 0.67 mM-1 s-1 for CNLQ (assay at pH 7.8, 25°C); 0.71 mM-1 s-1 for CTTQ (assay at pH 7.8, 25°C); 0.78 mM-1 s-1 for CVLQ (assay at pH 7.8, 25°C); 0.87 mM-1 s-1 for CKIV (assay at pH 7.8, 25°C); 0.9 mM-1 s-1 for CYPD (assay at pH 7.8, 25°C); 0.97 mM-1 s-1 for CFTN (assay at pH 7.8, 25°C); 1 mM-1 s-1 for CGLY (assay at pH 7.8, 25°C); 1 mM-1 s-1 for CNLM (assay at pH 7.8, 25°C); 1.1 mM-1 s-1 for CTLM (assay at pH 7.8, 25°C); 1.1 mM-1 s-1 for CGIM (assay at pH 7.8, 25°C); 1.2 mM-1 s-1 for CSVQ (assay at pH 7.8, 25°C); 1.3 mM-1 s-1 for CTVF (assay at pH 7.8, 25°C); 1.7 mM-1 s-1 for CLLM (assay at pH 7.8, 25°C); 1.8 mM-1 s-1 for CSLM (assay at pH 7.8, 25°C); 1.8 mM-1 s-1 for CSVS (assay at pH 7.8, 25°C); 1.9 mM-1 s-1 for CTLQ (assay at pH 7.8, 25°C); 2 mM-1 s-1 for CHLM (assay at pH 7.8, 25°C); 2.1 mM-1 s-1 for CFVN (assay at pH 7.8, 25°C); 2.1 mM-1 s-1 for CNIM (assay at pH 7.8, 25°C); 2.2 mM-1 s-1 for CHIQ (assay at pH 7.8, 25°C); 2.3 mM-1 s-1 for CTVV (assay at pH 7.8, 25°C); 2.5 mM-1 s-1 for CLIT (assay at pH 7.8, 25°C); 2.5 mM-1 s-1 for CSLA (assay at pH 7.8, 25°C); 2.5 mM-1 s-1 for CYVM (assay at pH 7.8, 25°C); 2.7 mM-1 s-1 for CSIS (assay at pH 7.8, 25°C); 2.8 mM-1 s-1 for CKIS (assay at pH 7.8, 25°C); 3 mM-1 s-1 for CCIF (assay at pH 7.8, 25°C); 3.1 mM-1 s-1 for CEIQ (assay at pH 7.8, 25°C); 3.3 mM-1 s-1 for CHIM (assay at pH 7.8, 25°C); 3.6 mM-1 s-1 for CDVK (assay at pH 7.8, 25°C); 3.8 mM-1 s-1 for CRIS (assay at pH 7.8, 25°C); 4.4 mM-1 s-1 for CTKF (assay at pH 7.8, 25°C); 4.5 mM-1 s-1 for CHVQ (assay at pH 7.8, 25°C); 4.7 mM-1 s-1 for CFPS (assay at pH 7.8, 25°C); 4.7 mM-1 s-1 for CYLA (assay at pH 7.8, 25°C); 5.8 mM-1 s-1 for CTVS (assay at pH 7.8, 25°C); 6 mM-1 s-1 for CLVM (assay at pH 7.8, 25°C); 6.3 mM-1 s-1 for CNLK (assay at pH 7.8, 25°C); 7.2 mM-1 s-1 for CTIV (assay at pH 7.8, 25°C); 10 mM-1 s-1 for CHVM (assay at pH 7.8, 25°C); 12 mM-1 s-1 for CALQ (assay at pH 7.8, 25°C); 12 mM-1 s-1 for CYIS (assay at pH 7.8, 25°C); 14 mM-1 s-1 for CSIM (assay at pH 7.8, 25°C); 44 mM-1 s-1 for CAVQ (assay at pH 7.8, 25°C)
pH optimum: 7.8 (assay at)
Temperature optimum: 25 °C (assay at)
Application: medicine (farnesyltransferase inhibitors as potential cancer therapeutics)
Names used: FTase; protein farnesyltransferase